MNXR198798: 5-amino-5-(4-hydroxybenzyl)-6-(D-ribitylimino)-5,6-dihydrouracil ammonia-lyase (7,8-didemethyl-8-hydroxy-5-deazariboflavin-forming)

Reaction: 5'-deoxyadenosine (MNXM1103313) + 7,8-didemethyl-8-hydroxy-5-deazariboflavin (MNXM1364187) + NH4(+) (MNXM729302) + L-methionine (MNXM738804) = S-adenosyl-L-methionine (MNXM1363767) + 5-amino-5-(4-hydroxybenzyl)-6-(D-ribitylimino)-5,6-dihydrouracil (MNXM151350)
Mass and charge balanced.
Compounds:
- 5'-deoxyadenosine (MNXM1103313; chebi:17319), C10H13N5O3, charge 0, SMILES C[C@H]1O[C@@H](N2C=NC3=C2N=CN=C3N)[C@H](O)[C@@H]1O
- 7,8-didemethyl-8-hydroxy-5-deazariboflavin (MNXM1364187; chebi:43034), C16H17N3O7, charge 0, SMILES O=C1N=C2C(=CC3=CC=C(O)C=C3N2C[C@H](O)[C@H](O)[C@H](O)CO)C(=O)N1
- NH4(+) (MNXM729302; chebi:28938), H4N, charge 1, SMILES [H][N+]([H])([H])[H]
- L-methionine (MNXM738804; chebi:57844), C5H11NO2S, charge 0, SMILES CSCC[C@H]([NH3+])C(=O)[O-]
- S-adenosyl-L-methionine (MNXM1363767; chebi:59789), C15H23N6O5S, charge 1, SMILES C[S+](CC[C@H]([NH3+])C(=O)[O-])C[C@H]1O[C@@H](N2C=NC3=C2N=CN=C3N)[C@H](O)[C@@H]1O
- 5-amino-5-(4-hydroxybenzyl)-6-(D-ribitylimino)-5,6-dihydrouracil (MNXM151350; chebi:85936), C16H22N4O7, charge 0, SMILES NC1(CC2=CC=C(O)C=C2)C(=O)NC(=O)N/C1=N/C[C@H](O)[C@H](O)[C@H](O)CO
EC numbers: 4.3.1.32 (7,8-didemethyl-8-hydroxy-5-deazariboflavin synthase)

The same reaction in each source database:
- KEGG R12162 (5-amino-5-(4-hydroxybenzyl)-6-(D-ribitylimino)-5,6-dihydrouracil ammonia-lyase (7,8-didemethyl-8-hydroxy-5-deazariboflavin-forming)): 5-Amino-5-(4-hydroxybenzyl)-6-(D-ribitylimino)-5,6-dihydrouracil + S-Adenosyl-L-methionine <=> 7,8-Didemethyl-8-hydroxy-5-deazariboflavin + Ammonia + L-Methionine + 5'-Deoxyadenosine
- ModelSEED rxn43368: S-Adenosyl-L-methionine + 5-amino-5-(4-hydroxybenzyl)-6-(D-ribitylimino)-5,6-dihydrouracil = NH3 + L-Methionine + H+ + 5'-Deoxyadenosine + 7,8-didemethyl-8-hydroxy-5-deazariboflavin
